Dronedarone
Homo sapiens, Comparative Toxicogenomics Database, MeSH D000077764

Dronedarone results in decreased expression of protein:
- CCND1, CCND3, CDK2, CDK4, CDK6, TOP2A (PMID 29616291)

Dronedarone results in decreased activity of protein:
- CYP1A1, CYP1B1 (PMID 33814510)
- KCNH2 (PMID 15618689)

Dronedarone results in increased activity of protein:
- CASP3, CASP7 (PMID 23135547)

Dronedarone results in increased phosphorylation of protein:
- H2AX (PMID 29616291)

Dronedarone results in increased expression of mRNA:
- SOD2 (PMID 23135547)

Dronedarone results in decreased expression of mRNA:
- TOP2A (PMID 29616291)

Interactions in context:
- CYP1A1 protein results in increased metabolism of Dronedarone (PMID 29616291)
- [CYP1A1 protein results in increased metabolism of Dronedarone] which results in increased abundance of N-desbutyldronedarone (PMID 29616291)
- CYP1A1 protein results in increased susceptibility to Dronedarone (PMID 29616291)
- CYP2B6 protein results in increased metabolism of Dronedarone (PMID 29616291)
- CYP2C18 protein results in increased metabolism of Dronedarone (PMID 29616291)
- CYP2C19 protein results in increased metabolism of Dronedarone (PMID 29616291)
- CYP2D6 protein inhibits the reaction [Dronedarone results in decreased expression of TOP2A protein] (PMID 29616291)
- CYP2D6 protein inhibits the reaction [Dronedarone results in increased phosphorylation of H2AX protein] (PMID 29616291)
- CYP2D6 protein results in decreased susceptibility to Dronedarone (PMID 29616291)
- CYP2D6 protein results in increased metabolism of Dronedarone (PMID 29616291)
- [CYP2D6 protein results in increased metabolism of Dronedarone] which results in decreased abundance of N-desbutyldronedarone (PMID 29616291)
- CYP2E1 protein results in increased metabolism of Dronedarone (PMID 29616291)
- CYP3A4 protein inhibits the reaction [Dronedarone results in decreased expression of TOP2A protein] (PMID 29616291)
- CYP3A4 protein inhibits the reaction [Dronedarone results in increased phosphorylation of H2AX protein] (PMID 29616291)
- CYP3A4 protein results in decreased susceptibility to Dronedarone (PMID 29616291)
- CYP3A4 protein results in increased metabolism of Dronedarone (PMID 29616291, 31756459)
- [CYP3A4 protein results in increased metabolism of Dronedarone] which results in increased abundance of N-desbutyldronedarone (PMID 29616291)
- [CYP3A4 protein results in increased metabolism of Dronedarone] which results in increased chemical synthesis of N-desbutyldronedarone (PMID 31756459)
- CYP3A5 protein inhibits the reaction [Dronedarone results in decreased expression of TOP2A protein] (PMID 29616291)
- CYP3A5 protein inhibits the reaction [Dronedarone results in increased phosphorylation of H2AX protein] (PMID 29616291)
- CYP3A5 protein results in decreased susceptibility to Dronedarone (PMID 29616291)
- CYP3A5 protein results in increased metabolism of Dronedarone (PMID 29616291)
- [CYP3A5 protein results in increased metabolism of Dronedarone] which results in increased abundance of N-desbutyldronedarone (PMID 29616291)
- CYP3A7 protein results in increased metabolism of Dronedarone (PMID 29616291)
- Dronedarone binds to and results in decreased activity of ESR1 protein (PMID 25752796)
- Dronedarone binds to and results in decreased activity of ESR2 protein (PMID 25752796)
- TOP2A protein inhibits the reaction [Dronedarone results in increased phosphorylation of H2AX protein] (PMID 29616291)
- Potassium inhibits the reaction [Dronedarone results in decreased activity of KCNH2 protein] (PMID 15618689)
- Dronedarone binds to and results in decreased activity of PGR protein (PMID 25752796)
- Dronedarone binds to and results in decreased activity of THRA protein (PMID 25752796)

Effects on cell and tissue processes:
- CYP1A1 protein promotes the reaction [Dronedarone results in increased cell death], in Hep G2 Cells (PMID 29616291)
- CYP2B6 protein inhibits the reaction [Dronedarone results in increased cell death], in Hep G2 Cells (PMID 29616291)
- CYP2C18 protein inhibits the reaction [Dronedarone results in increased cell death], in Hep G2 Cells (PMID 29616291)
- CYP2C19 protein inhibits the reaction [Dronedarone results in increased cell death], in Hep G2 Cells (PMID 29616291)
- CYP2D6 protein inhibits the reaction [Dronedarone results in increased cell death], in Hep G2 Cells (PMID 29616291)
- CYP2E1 protein inhibits the reaction [Dronedarone results in increased cell death], in Hep G2 Cells (PMID 29616291)
- CYP3A4 protein inhibits the reaction [Dronedarone results in increased cell death], in Hep G2 Cells (PMID 29616291)
- CYP3A5 protein inhibits the reaction [Dronedarone results in increased cell death], in Hep G2 Cells (PMID 29616291)
- CYP3A7 protein inhibits the reaction [Dronedarone results in increased cell death], in Hep G2 Cells (PMID 29616291)
- Dronedarone results in increased cell death, in Hep G2 Cells (PMID 29616291)
- TOP2A protein inhibits the reaction [Dronedarone results in increased cell death], in Hep G2 Cells (PMID 29616291)
- 6-hydroxyflavone inhibits the reaction [[CYP3A4 protein results in increased metabolism of Dronedarone] which results in decreased cellular metabolic process], in Hep G2 Cells (PMID 31756459)
- [CYP3A4 protein results in increased metabolism of Dronedarone] which results in decreased cellular metabolic process, in Hep G2 Cells (PMID 31756459)
- flavone inhibits the reaction [[CYP3A4 protein results in increased metabolism of Dronedarone] which results in decreased cellular metabolic process], in Hep G2 Cells (PMID 31756459)
- sinensetin inhibits the reaction [[CYP3A4 protein results in increased metabolism of Dronedarone] which results in decreased cellular metabolic process], in Hep G2 Cells (PMID 31756459)
- tangeretin inhibits the reaction [[CYP3A4 protein results in increased metabolism of Dronedarone] which results in decreased cellular metabolic process], in Hep G2 Cells (PMID 31756459)
- CYP2D6 protein inhibits the reaction [Dronedarone results in increased cellular response to DNA damage stimulus], in Hep G2 Cells (PMID 29616291)
- CYP3A4 protein inhibits the reaction [Dronedarone results in increased cellular response to DNA damage stimulus], in Hep G2 Cells (PMID 29616291)
- CYP3A5 protein inhibits the reaction [Dronedarone results in increased cellular response to DNA damage stimulus], in Hep G2 Cells (PMID 29616291)
- Dronedarone results in increased cellular response to DNA damage stimulus, in Hep G2 Cells (PMID 29616291)
- TOP2A protein inhibits the reaction [Dronedarone results in increased cellular response to DNA damage stimulus], in Hep G2 Cells (PMID 29616291)
- Dronedarone results in decreased DNA topoisomerase activity, in Hep G2 Cells (PMID 29616291)
- CYP2D6 protein inhibits the reaction [Dronedarone results in increased negative regulation of mitotic cell cycle], in Hep G2 Cells (PMID 29616291)
- CYP3A4 protein inhibits the reaction [Dronedarone results in increased negative regulation of mitotic cell cycle], in Hep G2 Cells (PMID 29616291)
- CYP3A5 protein inhibits the reaction [Dronedarone results in increased negative regulation of mitotic cell cycle], in Hep G2 Cells (PMID 29616291)
- Dronedarone results in increased negative regulation of mitotic cell cycle, in Hep G2 Cells (PMID 29616291)
